zdhhc17 (ZFIN:ZDB-GENE-070424-194)
Organism: Danio rerio
Type: Gene Ontology causal activity model

Annotated activities:
- zdhhc17 acts causally upstream of or within axonogenesis [PMID 26232532]